Organism: Mus musculus
Source: miRTarBase
Content: experimentally tested microRNA to target interactions; genes are those of the organism named

Weak evidence from HITS-CLIP聽, PMID 24038734 (2):
Atg9a, Cd59a

microRNA: hsa-miR-602
